Negative regulation of hematopoietic stem cell differentiation enabled by gpr182 Drer
GO-CAM causal activity model. Organism: Danio rerio.

Activities:
1. activity of ackr5 [PMID 32832870]
   is causally upstream of or within negative regulation of hematopoietic stem cell differentiation [PMID 32832870]

Gene products: ackr5